Category: Neurons of the rolandic area of the brain
Organism: Homo sapiens
Source: UniProt tissue, tissue

Members (2):
1. PLAUR, SRPX2